Pathway figure: Diagram of the anthocyanins biosynthetic pathway
Paper: Transcriptome analysis of genes involved in anthocyanins biosynthesis and transport in berries of black and white spine grapes (Vitis davidii). Lei Sun, et al. Hereditas. 2016;153:17. PMC5226110, F9
Candidate Homo sapiens genes, from OCR of the figure and alias matching: GSTM5, GSTM1, GSTA3, GSTA1, GSTP1, GSTM4, GSTA2, GSTZ1, GSTA4, GSTT2, GSTM3, GSTO1, LYST, GSTM2, GSTO2, GSTA5, GSTK1, GSTT2B, WLS

Caption: The diagram of the anthocyanins biosynthetic pathway. Abbreviations for the enzymes: PAL phenylalanine ammonia lyase, C4H cinnamate-4-hydroxylase, 4CL 4-coumaroyl-coA synthase, CHS chalcone synthase, CHI chalcone isomerase, F3′H flavonoid-3′-hydroxylase, F3′5′H flavonoid-3′5′-hydroxylase, F3H flavanone-3β-hydroxylase, DFR dihydroflavonol 4-reductase, LDOX leucoanthocyanidin dioxygenase, UFGT UDP-glucose:flavonoid-3-O-glucosyltransferase, OMT O-methyltransferase, 5GT UDP-glucose:anthocyanin-5-O- glucosyltransferase; MRP multidrug resistance-associated protein, MATE toxic compound extrusion, AT anthocyanin acyltransferases, GST glutathione S-transferase
